# Polyphosphoinositide phosphatase (gene FIG4, UniProt Q92562, HMDBP14048); also called Phosphatidylinositol 3,5-bisphosphate 5-phosphatase, SAC domain-containing protein 3

Organism: Homo sapiens
EC: 3.1.3.-, 3.1.3.36, 3.1.3.86, 3.1.3.16
Specific function: The PI(3,5)P2 regulatory complex regulates both the synthesis and turnover of phosphatidylinositol 3,5-bisphosphate (PtdIns(3,5)P2). In vitro, hydrolyzes all three D5-phosphorylated polyphosphoinositide substrates in the order PtdIns(4,5)P2 > PtdIns(3,5)P2 > PtdIns(3,4,5)P3. Plays a role in the biogenesis of endosome carrier vesicles (ECV) / multivesicular bodies (MVB) transport intermediates from early endosomes.
Domains: Syja_N (PF02383)

## Pathways
Amyotrophic lateral sclerosis (map05014); Inositol phosphate metabolism (map00562); Pathways of neurodegeneration - multiple diseases (map05022)

## Associated metabolites
PI(3,5)P2

## Gene Ontology
Biological process: phosphatidylinositol dephosphorylation; phosphatidylinositol biosynthetic process
Cellular component: lipid particle; Golgi membrane; intracellular membrane-bounded organelle; early endosome membrane; late endosome membrane; endosome membrane
Molecular function: phosphatidylinositol-3,5-bisphosphate 5-phosphatase activity

## References
PMID 14574404, PMID 15489334, PMID 9039502, PMID 17556371, PMID 18950639, PMID 17572665, PMID 19118816, PMID 21705420, PMID 21655088, PMID 23623387